Caption: Schematic diagram of the mechanism of action of Piezo1 in cardiomyocytes. Piezo1 helps cardiomyocytes transduce mechanical stretch into intracellular Ca2+signaling leading to ROS production. Mechanical overload results in increased Piezo1 expression in cardiomyocytes via the CaMKII-HDAC4–MEF2 pathway, ultimately leading to dilated cardiomyopathy (created with https://www.figdraw.com/static/index.html accessed on 5 June 2023).
Paper: The Role of the Piezo1 Mechanosensitive Channel in Heart Failure. Weihua Yuan, et al. Curr Issues Mol Biol. 2023 Jul;45(7):5830-5848. PMC10378680, F3
Pathway figure: The Piezo1 Mechanosensitive Channel in Heart Failure
